Pathway figure: Effects of miR-320 on glucose and lipid metabolism in cardiomyocytes
Paper: The role of miR-320 in glucose and lipid metabolism disorder-associated diseases. Hengzhi Du, et al. Int J Biol Sci. 2021;17(2):402-416. PMC7893589, F3
Text mining of the figure suggests these Homo sapiens genes: CD36, IGF1, AGO2
Text mining of the figure suggests these Mus musculus genes: Cd36, Igf1, Ago2

Caption: The effects of miR-320 on glucose and lipid metabolism in cardiomyocytes. (a) In an ischemia-reperfusion injury (I/R) model, miR-320 could target AKIP1 to induce the mitochondrial apoptotic pathway and suppress the oxidative metabolism of glucose and lipid in cardiomyocytes. (b) miR-320 reduces the expression of IGF-1 to induce cardiomyocyte apoptosis in the case of I/R injury. (c) miR-320 reduces the expression of Survivin to induce cardiomyocyte apoptosis. (d) miR-320 targets to the CD36 promoter directly by forming a complex with Ago2 to enhance CD36 transcription and promote fatty acid transport. (e) The lipid accumulation activates PPAR-α signaling leading to the increased transcription of many genes involved in FFA oxidation and increases the expression of CD36 to improve the transport of FFA. AKIP1, A kinase interacting protein 1; IGF-1, insulin-like growth factor 1.
